Pathway: phospholipid metabolism
Organism: Nitrobacter hamburgensis (strain DSM 10229 / NCIMB 13809 / X14)

Class: Lipid metabolism

Member: Phosphate acyltransferase, gene plsX (Nham_1585), UniProt Q1QMZ1, EC 2.3.1.274
  a fatty acyl-[ACP] + phosphate = an acyl phosphate + holo-[ACP] [RHEA:42292]
  Location: Cytoplasm
  Function: Catalyzes the reversible formation of acyl-phosphate (acyl-PO(4)) from acyl-[acyl-carrier-protein] (acyl-ACP). This enzyme utilizes acyl-ACP as fatty acyl donor, but not acyl-CoA.
  Evidence for the pathway: by sequence model
Member: Glycerol-3-phosphate acyltransferase, gene plsY (Nham_2284), UniProt Q1QL21, EC 2.3.1.275
  an acyl phosphate + sn-glycerol 3-phosphate = a 1-acyl-sn-glycero-3-phosphate + phosphate [RHEA:34075]
  Location: Cell inner membrane; Multi-pass membrane protein
  Evidence for the pathway: by sequence model
